CPD-18866 (cpd36624) in ModelSEED biochemistry

formula C33H30MgN4O4R3, charge -1; SMILES *Cc1c2c3[n]4c1=CC1=[N]5->[Mg]46<-[N]4=C(C=3CC2=O)[C@@H](CCC(=O)[O-])[C@H](C)C4=Cc2c(C)c(C(C)O)c([n]26)C=C5C(C)=C1CC(*)*

Synonyms: a 3-(1-hydroxyethyl) chlorophyllide d

MetaCyc CPD-18866

Consumed in:
- H+ + Farnesyldiphosphate + CPD-18866 <=> PPi + bacteriochlorophyll d (rxn41128, EC 2.5.1.bl)
- S-Adenosyl-L-methionine + CPD-18866 <=> S-Adenosyl-homocysteine + H+ + CPD-18867 (rxn41738)
- CPD-18866 <=> H2O + 3-vinyl-bacteriochlorophyllide-d (rxn45691)